Organisms with evidence: Lithospermum erythrorhizon
Source: PlantCyc 17.0

Steps:
1. 4-coumarate + coenzyme A + ATP => (E)-4-coumaroyl-CoA + AMP + pyrophosphate (EC 6.2.1.12)
   enzyme: 4-coumarate coenzyme A ligase [Lithospermum erythrorhizon], encoded by LE4CL-1; activated by Mg2+ (allosteric); evidence: PMID 8564301, 12232327. Note: 4-coumarate coenzyme A ligase (4CL) is the first enzyme involved in the conversion of 4-coumarate to 4-hydroxybenzoate, an important intermediate in the biosynthesis of quinones, general phenylpropanoid biosynthesis, and lignin biosynthesis. Two near full-length cDNAs (LE4CL-1, LE4CL-2), which encode 4-coumarate coenzyme A ligase (4CL), were cloned from a library of Lithospermum erythrorhizon. Genomic southern blot experiments suggested that there are probably three copies of LE4CL-1, whose transcription level was higher than that of LE4CL-2, in the Lithospermum erythrorhizon genome. The enzyme activity was demonstrated in cell free extracts, and was dependent on ATP, Mg2+, and coenzyme A.
   enzyme: 4-coumarate coenzyme A ligase [Arabidopsis thaliana], encoded by 4CL5 (AT3G21230)
   enzyme: 4-Coumarate:coenzyme A ligase [Sorghum bicolor], encoded by Sb04g005210.1; evidence: PMID 22313236. Note: 4-coumarate:CoA ligase (4CL) catalyzes the formation of 4-coumaroyl CoA, a precursor of monolignols. Phylogenetic analysis of the sorghum genome revealed 24 4CL(-like) proteins, five of which cluster with bona fide 4CLs from other species. Using a map-based cloning approach and analysis of two independent mutant alleles, the sorghum brown midrib2 (bmr2) locus was shown to encode 4CL. In vitro enzyme assays indicated that its preferred substrate is 4-coumarate. Missense mutations in the two bmr2 alleles result in loss of 4CL activity, probably as a result of improper folding as indicated by molecular modeling. Bmr2 is the most highly expressed 4CL in sorghum stems, leaves and roots, both at the seedling stage and in pre-flowering plants, but the products of several paralogs also display 4CL activity and compensate for some of the lost activity. The contribution of the paralogs varies between developmental stages and tissues. Gene expression assays indicated that Bmr2 is under auto-regulatory control, as reduced 4CL activity results in over-expression of the defective gene. Several 4CL paralogs are also up-regulated in response to the mutation.
   enzyme: 4-coumarate--CoA ligase [Oryza sativa], encoded by LOC_Os02g08100.1 (LOC_Os02g08100); evidence: PMID 21807887. Note: 4-Coumarate:coenzyme A ligase (4CL; EC 6.2.1.12) is a key enzyme in the phenylpropanoid metabolic pathways for monolignol and flavonoid biosynthesis. Its function is not completely understood in monocotyledons, which display a different monolignol composition and phenylpropanoid profile. In this study, five members of the 4CL gene family in the rice (Oryza sativa) genome were cloned and analyzed. Suppression of the expression of one of them, Os4CL3, resulted in significant lignin reduction, shorter plant growth, and other morphological changes. The 4CL-suppressed transgenics also displayed decreased panicle fertility, which may be attributed to abnormal anther development as a result of disrupted lignin synthesis. This study demonstrates that the rice 4CLs exhibit different in vitro catalytic properties from those in dicots and that 4CL-mediated metabolism in vivo may play important roles in regulating a broad range of biological events over the course of rice growth and development.
   enzyme: 4-coumarate--CoA ligase [Petroselinum crispum], encoded by 4CL2; evidence: PMID 921295, 3169018, 23644174. Note: There are two 4-coumarate:CoA ligase (4CL) isoenzymes in parsley (Petroselinum crispum, enoded by the 4CL1 and 4CL2 genes. The enzymes are specific for cinnamate and its ring-substituted derivatives. Similar activity has been observed with 4-coumarate and ferulate. The enzymes activity increases greatly upon irradiation of the cells. Near full-length cDNAs corresponding to the two genes have been sequenced and their primary structures were deduced. In order to purify the enzymes, RNA isolated from elicitor-treated cells was translated in vitro, and the products were immunoprecipitated with 4CL-specific antiserum and separated by two-dimensional polyacrylamide-gel electrophoresis. The two isoenzymes, which are nearly identical in their primary structures, are indistinguishable with regard to substrate specificity. The 4CL2 gene has been cloned and expressed in Escherichia coli for multiple projects aimed at the recombinant production of flavonoids [PMID 17468269, 23644174].
   enzyme: 4-coumarate:coenzyme A ligase [Pinus massoniana], encoded by 4CL1. Note: The coumarate:coenzyme A ligase 1 gene, isolated from Pinus massoniana Lamb (Pm4CL1), was functionally characterized using transgenic tobacco (Nicotiana tabacum L.) as a model plant. Results revealed that 4CL1 enzyme activity and lignin content in most antisense Pm4CL1 transgenic tobacco lines were decreased as compared to wild-type. In contrast, in the sense Pm4CL1 transgenic tobacco lines, average 4CL1 enzyme activity and lignin content were increased. These results support the participation of Pm4CL1 in lignin biosynthesis in P. massoniana.
   enzyme: 4-coumarate-CoA ligase [Arabidopsis thaliana], encoded by 4CL1 (AT1G51680), 4CL2 (AT3G21240), 4CL3 (AT1G65060); evidence: PMID 10417722. Note: 4-coumarate coenzyme A ligase is encoded by a gene family of three members, 4CL1, 4CL2 and 4CL3. The 4CL1, 4CL2 and 4CL3 proteins were expressed in E. coli where they were shown to have different substrate specificities. 4CL1 has higher substrate specificity for 4-coumarate and caffeate than ferulate. 4CL2 has higher specificity for caffeate than coumarate, and ferulate is not a substrate of 4CL2. 4CL3 has higher specificity for 4-coumarate than caffeate and ferulate. All three proteins are also able to convert cinnamate, albeit with low efficiency, and none would convert sinapate.
   enzyme: 4-coumarate coenzyme A ligase [Arabidopsis thaliana], encoded by 4CL1 (AT1G51680); evidence: PMID 10417722. Note: 4-coumarate coenzyme A ligase is encoded by a gene family of three members, 4CL1, 4CL2 and 4CL3. The 4CL1, 4CL2 and 4CL3 proteins were expressed in E. coli where they were shown to have different substrate specificities. 4CL1 has higher substrate specificity for 4-coumarate and caffeate than ferulate. 4CL2 has higher specificity for caffeate than coumarate, and ferulate is not a substrate of 4CL2. 4CL3 has higher specificity for 4-coumarate than caffeate and ferulate. All three proteins are also able to convert cinnamate, albeit with low efficiency, and none would convert sinapate.
   enzyme: 4-Coumarate:coenzyme A ligase [Panicum virgatum], encoded by Pavirv00037939m; evidence: PMID 21790609. Note: 4-Coumarate:coenzyme A ligase (4CL) is one of the key enzymes involved in the monolignol biosynthethic pathway. Two homologous 4CL genes, Pv4CL1 and Pv4CL2, were identified in switchgrass (Panicum virgatum) through phylogenetic analysis. Gene expression patterns and enzymatic activity assays suggested that Pv4CL1 is involved in monolignol biosynthesis. Stable transgenic plants were obtained with Pv4CL1 down-regulated. RNA interference of Pv4CL1 reduced extractable 4CL activity by 80%, leading to a reduction in lignin content with decreased guaiacyl unit composition. Altered lignification patterns in the stems of RNAi transgenic plants were observed with phloroglucinol-HCl staining. The transgenic plants also had uncompromised biomass yields. The results supports that Pv4CL1, but not Pv4CL2, is the key 4CL isozyme involved in lignin biosynthesis.
   enzyme: 4-coumarate coenzyme A ligase [Lithospermum erythrorhizon], gene not recorded
   enzyme: 4-coumarate:CoA ligase [Hypericum calycinum], encoded by CNL; activated by K+, Mg2+; located in peroxisome; evidence: PMID 22992510. Note: CNL has cinnamate:CoA ligase activity based on in vitro assays. Though CNL can act on a number of substrates, the level of activity is substantially reduced when compounds other than trans-cinnamate are used in the assay. For example, CoA ligase activity is drops by almost 80% when 4-coumarate is used as the substrate. Transcripts of CNL are up-regulated following treatment with a yeast elicitor and prior to production of the hyperxanthone E phytoalexin suggesting that this enzyme helps to shunt trans-cinnamate towards benzenoid compound biosynthesis, such as hyperxanthone E biosynthesis, and away from phenylpropanoid biosynthesis. The activity of this enzyme depends on Mg2+ and K+. Optimal concentrations for these cations are 2.5 and 100 mM, respectively.
   enzyme: 4-coumarate:CoA ligase [Petunia x hybrida], encoded by CNL; located in peroxisome; evidence: PMID 22649270, 22771854. Note: CNL (CiNnamate:CoA Ligase),also known as AAE (Acyl Activating Enzyme), is believed to perform the first committed step in a benzenoid biosynthetic route in Petunia x hybrida [PMID 22771854, 22649270]. Recombinant His-tagged CNL affinity-purified from E.coli showed activity with 4-coumarate, trans-caffeate, and trans-cinnamate in vitro. But, it had the highest affinity for and highest catalytic activity with trans-cinnamate suggesting that this is the preferred endogenous substrate for this enzyme. CNL/AAE did not show any activity with ferulic acid, benzoic acid, or short, medium, or long-chain fatty acids. Its cinnamate:CoA ligase activity was further supported through experiments performed using a chemically refolded recombinant preparation of CNL derived from a cDNA that gives rise to a shorter protein. Several additional types of evidence support the identity of CNL/AAE as a trans-cinnamate:CoA ligase. First, changes in AAE transcripts levels seem to match those observed for other enzymes participating in the floral volatile benzenoid/phenylpropanoid biosynthetic pathway and CNL/AAE transcripts are similarly expressed at a notably higher level in petal limb tissue. Second, RNAi-based analyses reveal that knocking down CNL/AAE transcript levels compromise the ability of the plants to produce benzenoid compounds downstream of benzoyl-CoA such as phenylethylbenzoate and benzylbenzoate. Finally, CNL/AAE localizes to the peroxisome consistent with the localization of another enzyme in this pathway [PMID 22649270, 22771854, 19659733].
2. (E)-4-coumaroyl-CoA + H2O => 3S-(4-hydroxyphenyl)-3-hydroxy-propanoyl-CoA (EC 4.2.1.17)
   no enzyme is linked to this step in the database
3. 3S-(4-hydroxyphenyl)-3-hydroxy-propanoyl-CoA + NAD+ => 3-(4-hydroxyphenyl)-3-oxo-propanoyl-CoA + NADH + H+ (EC 1.1.1.35)
   no enzyme is linked to this step in the database
4. 3-(4-hydroxyphenyl)-3-oxo-propanoyl-CoA + coenzyme A => 4-hydroxybenzoyl-CoA + acetyl-CoA (EC 2.3.1.16)
   no enzyme is linked to this step in the database
5. 4-hydroxybenzoyl-CoA + H2O => H+ + 4-hydroxybenzoate + coenzyme A (EC 3.1.2.23)
   no enzyme is linked to this step in the database

Genes (9): LE4CL-1, 4CL5, Sb04g005210, LOC_Os02g08100.1, 4CL2, 4CL1, Pavirv00037939m, 4CL3, CNL

This is the pathway 4-hydroxybenzoate biosynthesis III (plants)

Identifier: PWY-6435
Pathway class: 4-Hydroxybenzoate Biosynthesis
Expected taxonomic range: Viridiplantae
References: PMID 12232327

Summary:
General Background 4-hydroxybenzoate (p-hydroxybenzoate) is widespread in plants. It is one of the major cell wall-bound phenolic acids that play a major role in plant defense against pathogens. It has also been identified as an important dietary anti-oxidant. In addition, 4-hydroxybenzoate is a key intermediate in the biosynthesis of ubiquinone-9 and several plant secondary metabolites, such as shikonin. There are at least two biosynthetic routes leading to 4-hydroxybenzoate that have been proposed in plants: 1) the beta-oxidation route that converts 4-coumarate to 4- hydroxybenzoate via 4-coumaroyl-CoA; and 2) the non-beta oxidative pathway that converts 4-coumarate to 4- hydroxybenzoate via 4- hydroxybenzaldehyde. In plants, 4- hydroxybenzoate has an origin from phenylalanine where 4-coumarate is an intermediate and cleavage of two carbons from the 4-coumarate side-chain is required [PMID 17658659, 12232327]. In the beta-oxidation pathway, the side-chain shortening is analogous to fatty acid β-oxidation II (core pathway) via CoA esters. In the non-oxidative pathway, the side-chain shortening is achieved through a lyase reaction that does not require CoA as a cofactor. About This Pathway The existence of the beta-oxidation route has been reported in Lithospermum erythrorhizon [PMID 12232327]. Enzyme-dependent conversion of 4-coumarate to 4-hydroxybenzoate was detected in cell-free extracts of Lithospermum erythrorhizon cell cultures. The assays contained CoA, ascorbate and NAD. Under the particular assay conditions, Loscher and Heide demonstrated that 4-coumaroyl-CoA was the activated intermediate and that 4-hydroxybenzaldehyde was not an intermediate. The authors proposed that the main pathway for 4-hydroxybenzoate biosynthesis from 4-coumarate proceeded via 4-coumaroyl-CoA. In this route, 4-coumaroyl-CoA is cleaved, presumably after oxidation (analogous to fatty acid beta oxidation), in a thioclastic reaction to give rise to 4-hydroxybenzoyl-CoA and acetyl-CoA. Contrary evidence from another independent study conducted in Lithospermum erythrorhizon, suggested that a non-beta oxidative route also exists (see 4-hydroxybenzoate biosynthesis IV). Although the experiments conducted by Loscher and Heide demonstrated the enzyme-dependent conversion of 4-coumaroyl-CoA to 4-hydroxybenzoate, the individual enzyme activities responsible for the sequential reactions converting 4-coumaroyl-CoA to 4-hydroxybenzoate were not specified in the study. Nonetheless, the enzymes involved appeared soluble, suggesting a cytosolic location of the pathway.
